Chorismate biosynthesis in Methanothermobacter thermautotrophicus (strain ATCC 29096 / DSM 1053 / JCM 10044 / NBRC 100330 / Delta H) (Methanobacterium thermoautotrophicum)

Class: Metabolic intermediate biosynthesis

Member: 3-phosphoshikimate 1-carboxyvinyltransferase, gene aroA (MTH_766), UniProt O26860, EC 2.5.1.19
  3-phosphoshikimate + phosphoenolpyruvate => 5-O-(1-carboxyvinyl)-3-phosphoshikimate + phosphate [RHEA:21256]
  Location: Cytoplasm
  Function: Catalyzes the transfer of the enolpyruvyl moiety of phosphoenolpyruvate (PEP) to the 5-hydroxyl of shikimate-3-phosphate (S3P) to produce enolpyruvyl shikimate-3-phosphate and inorganic phosphate.
  Evidence for the pathway: by sequence model

Sub-pathway: chorismate from D-erythrose 4-phosphate and phosphoenolpyruvate
Step 3 of 7: 3-dehydroquinate dehydratase, gene aroD (MTH_566), UniProt O26666, EC 4.2.1.10
  3-dehydroquinate = 3-dehydroshikimate + H2O [RHEA:21096]
  Function: Involved in the third step of the chorismate pathway, which leads to the biosynthesis of aromatic amino acids. Catalyzes the cis-dehydration of 3-dehydroquinate (DHQ) and introduces the first double bond of the aromatic ring to yield 3-dehydroshikimate.
  Evidence for the pathway: by sequence model
Step 4 of 7: Shikimate dehydrogenase (NADP(+)), gene aroE (MTH_242), UniProt O26344, EC 1.1.1.25
  shikimate + NADP(+) = 3-dehydroshikimate + NADPH + H(+) [RHEA:17737]
  Evidence for the pathway: by sequence model
Step 5 of 7: Shikimate kinase, gene aroK (MTH_805), UniProt O26896, EC 2.7.1.71
  shikimate + ATP = 3-phosphoshikimate + ADP + H(+) [RHEA:13121]
  Location: Cytoplasm
Step 7 of 7: Chorismate synthase, gene aroC (MTH_748), UniProt O26843, EC 4.2.3.5
  5-O-(1-carboxyvinyl)-3-phosphoshikimate = chorismate + phosphate [RHEA:21020]
  Cofactors: FMNH2
  Evidence for the pathway: by sequence model
